Regulatory interactions that control SE induction
Current Perspectives on the Auxin-Mediated Genetic Network that Controls the Induction of Somatic Embryogenesis in Plants. Anna M. Wójcik, et al. Int J Mol Sci. 2020 Feb;21(4):1333. PMC7072907, F1

An overview of the regulatory interactions that control SE induction. Treating explants with auxin (mostly 2,4-D) activates a number of the TF genes that have a regulatory function in embryonic development, including the LEC1 and LEC2 of the LAFL group, BBM (PLTs), AGL15 and WUS/WOX genes. The down-stream targets include the genes of the TAA1/YUC of the auxin biosynthesis pathway, the PINs that control auxin transport and the core regulators of auxin signalling (AUX/IAAs and ARFs). Other regulatory elements of the SE-network also involve miRNAs and the epigenetic regulators (PKL, VALs, HDACs). The arrows and circle-shaped ends indicate the activation or repression of gene expression, respectively. The solid and dashed lines indicate the experimentally validated and suggested regulatory interactions, respectively. The red and green lines indicate the regulatory interaction between LEC2 and LECs, respectively [,,,,,].

Text mining of the figure suggests these Homo sapiens genes: ABI3, ADGRL1, ADGRL2, GIT2, ARF5, TCEAL1
